Dimethylallyl diphosphate biosynthesis in Salmonella typhi

Class: Isoprenoid biosynthesis

Sub-pathway: dimethylallyl diphosphate from (2E)-4-hydroxy-3-methylbutenyl diphosphate
Step 1 of 1: 4-hydroxy-3-methylbut-2-enyl diphosphate reductase, gene ispH (STY0058), UniProt P58678, EC 1.17.7.4
  isopentenyl diphosphate + 2 oxidized [2Fe-2S]-[ferredoxin] + H2O = (2E)-4-hydroxy-3-methylbut-2-enyl diphosphate + 2 reduced [2Fe-2S]-[ferredoxin] + 2 H(+) [RHEA:24488]
  dimethylallyl diphosphate + 2 oxidized [2Fe-2S]-[ferredoxin] + H2O = (2E)-4-hydroxy-3-methylbut-2-enyl diphosphate + 2 reduced [2Fe-2S]-[ferredoxin] + 2 H(+) [RHEA:24825]
  Cofactors: [4Fe-4S] cluster
  Function: Catalyzes the conversion of 1-hydroxy-2-methyl-2-(E)-butenyl 4-diphosphate (HMBPP) into a mixture of isopentenyl diphosphate (IPP) and dimethylallyl diphosphate (DMAPP). Acts in the terminal step of the DOXP/MEP pathway for isoprenoid precursor biosynthesis.
  Evidence for the pathway: by sequence model

Sub-pathway: dimethylallyl diphosphate from isopentenyl diphosphate
Step 1 of 1: Isopentenyl-diphosphate Delta-isomerase, gene idi (STY3195), UniProt Q8Z3X9, EC 5.3.3.2
  isopentenyl diphosphate = dimethylallyl diphosphate [RHEA:23284]
  Cofactors: Mg(2+), Mn(2+)
  Location: Cytoplasm
  Function: Catalyzes the 1,3-allylic rearrangement of the homoallylic substrate isopentenyl (IPP) to its highly electrophilic allylic isomer, dimethylallyl diphosphate (DMAPP).
  Evidence for the pathway: by sequence model
